Regulon: Irr regulon
Species: Bradyrhizobium japonicum USDA 110
Database: RegPrecise 3
Biological process: Iron homeostasis
Effector: Heme
Regulator family: FUR
Regulator locus tag: blr1216, bll0768
Regulog: Irr - Rhizobiales
Regulator type: Transcription factor
Regulation mode: repressor
Size: 20 genes in 11 operons
Method: comparative genomics reconstruction; positions are relative to the first gene's start codon

Regulated operons:
Operon bfr
  Site: CATTTAGAAGCGTTCTAAATT at -62 (score 5.7)
  bfr (bll6680): Bacterioferritin
Operon mbfA
  Site: AATTTAGAATCATTCTAAACT at -38 (score 6.7)
  mbfA (blr7895): membrane-bound ferritin
Operon coxS-coxL
  Site: TGATTTGAACAGTTCCAATTT at -52 (score 5.1)
  coxS (bll2737): Isoquinoline 1-oxidoreductase alpha subunit (EC 1.3.99.16)
  coxL (bll2736): Isoquinoline 1-oxidoreductase beta subunit (EC 1.3.99.16)
Operon fhuA3-piuB
  Site: CGCTTAGAACCATTCAACACT at -116 (score 5.1)
  fhuA3 (bll7968): Ferrichrome-iron outer membrane receptor
  piuB (bll7967): Uncharacterized iron-regulated membrane protein; Iron-uptake factor PiuB
Operon bsr6522-blr6523
  Site: ACTTTAAAATCACTCTAAGGT at -79 (score 5)
  bsr6522: Ferrous iron transport protein A
  blr6523: Ferrous iron transport protein B
Operon hmuT-hmuU-hmuV
  Site: AGTTTATATCGATTGTAAATT at -302 (score 4.7)
  hmuT (blr7077): Hemin ABC transporter, hemin-binding protein
  hmuU (blr7078): Hemin ABC transporter, permease protein
  hmuV (blr7079): Hemin ABC transporter, ATPase component
Operon hmuR
  Site: AATTTACAATCGATATAAACT at -167 (score 4.7)
  hmuR (bll7076): TonB-dependent haem/haemoglobin receptor
Operon bfd
  Sites: ATTTTAGAGCCGTTCTAGGCT at -128 (score 5.2); AGTTTGGAATAGCTTCAAATA at -96 (score 4.9)
  bfd (bsl6681): [2Fe-2S]-binding protein, bacterioferritin
Operon fhuA1
  Site: CGTCTAGAAGGATTCCAAATC at -169 (score 4.8)
  fhuA1 (blr4504): Outer membrane receptor for ferrienterochelin and colicins
Operon fumA
  Site: AGCTTAGAACGCTTCTATGCC at -62 (score 4.6)
  fumA (bll5796): Fumarate hydratase class I, aerobic (EC 4.2.1.2)
Operon fiu-piuC-exbB2-exbD2-tonB2
  Sites: GTTTTAGAACGACTCCAATTT at -184 (score 4.9); ACTTTAGAACCGTTTGAAACT at -162 (score 5.7); AGATTAGAATCGTTTTGATCT at -139 (score 4.9)
  fiu (blr3904): TonB-dependent siderophore recepror
  piuC (blr3905): Hydrolase, involved in iron uptake
  exbB2 (blr3906): Ferric siderophore transport system, proton channel
  exbD2 (blr3907): biopolymer transport protein ExbD
  tonB2 (blr3908): Ferric siderophore transport system energy transducer
